Data on one enzyme class from the literature (BRENDA)

Kobayashi, K.; Katayama-Hirayama, K.; Tobita, S. Hydrolytic dehalogenation of 4-chlorobenzoic acid by an acinebacter sp. (1997), J. Gen. Appl. Microbiol., 43, 105-108.
Organisms: Acinetobacter sp., Acinetobacter sp. ST-1
Natural substrates and products: 4-chlorobenzoate + H2O -> 4-hydroxybenzoate + Cl- [Acinetobacter sp., Acinetobacter sp. ST-1]
Substrates and products: 4-bromobenzoate + H2O -> 4-hydroxybenzoate + Br- (dehalogenating activity in decreasing order: 4-chlorobenzoate, 4-bromobenzoate, 4-iodobenzoate) [Acinetobacter sp., Acinetobacter sp. ST-1]; 4-iodobenzoate + H2O -> 4-hydroxybenzoate + I- [Acinetobacter sp., Acinetobacter sp. ST-1]

Muller, R.; Oltmanns, R.H.; Lingens, F. Enzymatic dehalogenation of 4-chlorobenzoate by extracts from Arthrobacter sp. SU DSM 20407 (1988), Biol. Chem. Hoppe-Seyler, 396, 57-571.
Organisms: Arthrobacter sp., Arthrobacter sp. SU / DSM 20407
Natural substrates and products: 4-chlorobenzoate + H2O -> 4-hydroxybenzoate + Cl- [Arthrobacter sp., Arthrobacter sp. SU / DSM 20407]
Substrates and products: 4-bromobenzoate + H2O -> 4-hydroxybenzoate + Br- (relative activity compared to 4-chlorobenzoate, 55%) [Arthrobacter sp., Arthrobacter sp. SU / DSM 20407]; 4-iodobenzoate + H2O -> 4-hydroxybenzoate + I- (relative activity compared to 4-chlorobenzoate, 120%) [Arthrobacter sp., Arthrobacter sp. SU / DSM 20407]
Activators (+): H2O2 (1mM, 20% activation) [Arthrobacter sp.]
Inhibitors (-): CuSO4 (1 mM, 73.4% inhibition) [Arthrobacter sp.]; ZnSO4 (1 mM, 30.4% inhibition) [Arthrobacter sp.]
KM: 0.056 mM for 4-Bromobenzoate [Arthrobacter sp.]; 0.086 mM for 4-Iodobenzoate [Arthrobacter sp.]; 0.12 mM for 4-Chlorobenzoate [Arthrobacter sp.]
Specific activity: 1.5 µmol/min/mg (cell-free extracts) [Arthrobacter sp.]
Molecular weight: 50000 Da (gel filtration) [Arthrobacter sp.]
pH optimum: 7.5 [Arthrobacter sp.]
pH range: 6-8 [Arthrobacter sp.]
Temperature optimum: 15 °C [Arthrobacter sp.]
Temperature range: 5-36 °C [Arthrobacter sp.]
Storage: room temperature, 4 h, 50%, 4°C, 20 h, 50%, -18°C, 2 weeks, 50% [Arthrobacter sp.]
Purification: gel filtration, yield 5-10% [Arthrobacter sp.]

Gilmartin, N.; Ryan, D.; Dowling, D.N. Analysis of the C-terminal domain of Burkholderia sp. strain LB400 BphK reveals a conserved motif that affects catalytic activity (2005), FEMS Microbiol. Lett., 249, 23-30.
Organisms: Burkholderia sp., Burkholderia sp. LB400
Substrates and products: 1-chloro-2,4-dinitrobenzene + H2O -> 2,4-dinitrophenol + chloride [Burkholderia sp., Burkholderia sp. LB400]; 4-chlorobenzoate + H2O -> 4-hydroxybenzoate + Cl- [Burkholderia sp., Burkholderia sp. LB400]
Variants: A154R (84% of wild-type activity with 1-chloro-2,4-dinitrobenzene, 57% of wild-type activity with 4-chlorobenzoate) [Burkholderia sp.]; A154S (84% of wild-type activity with 1-chloro-2,4-dinitrobenzene, 47% of wild-type activity with 4-chlorobenzoate) [Burkholderia sp.]; D155Y (no decrease in glutathione S-transferase actvitiy, affected in thermostability, 96% of wild-type activity with 1-chloro-2,4-dinitrobenzene, 95% of wild-type activity with 4-chlorobenzoate) [Burkholderia sp.]; L158P (56% of wild-type activity with 1-chloro-2,4-dinitrobenzene, 50% of wild-type activity with 4-chlorobenzoate) [Burkholderia sp.]; S152G (4% of wild-type activity with 1-chloro-2,4-dinitrobenzene, 3% of wild-type activity with 4-chlorobenzoate) [Burkholderia sp.]; S152I (53% of wild-type activity with 1-chloro-2,4-dinitrobenzene, 156% of wild-type activity with 4-chlorobenzoate) [Burkholderia sp.]; V153I (56% of wild-type activity with 1-chloro-2,4-dinitrobenzene, 52% of wild-type activity with 4-chlorobenzoate) [Burkholderia sp.]; V153R (4% of wild-type activity with 1-chloro-2,4-dinitrobenzene, 39% of wild-type activity with 4-chlorobenzoate) [Burkholderia sp.]; Y157W (49% of wild-type activity with 1-chloro-2,4-dinitrobenzene, 59% of wild-type activity with 4-chlorobenzoate) [Burkholderia sp.]

Chae, J.; Kim, Y.; Kim, Y.; Zylstra, G.J.; Kim, C. Genetic structure and functional implication of the fcb gene cluster for hydrolytic dechlorination of 4-chlorobenzoate from Pseudomonas sp. DJ-12 (2000), Gene, 258, 109-116.
Organisms: Pseudomonas sp., Pseudomonas sp. DJ-12
Cloning: complete gene cluster responsible for hydrolytic dechlorination of 4-chlorobenzoate [Pseudomonas sp.]

Enzyme: EC 3.8.1.6: 4-chlorobenzoate dehalogenase.
Synonyms: FcbB
Gilmartin 2005, Protein: bphK (Q59721) (additional activity of glutathione-s-transferase) [Burkholderia sp., Burkholderia sp. LB400]
Chae 2000, Protein: fcbB (O68600) (enzyme belongs to enoyl-CoA hydratase superfamily) [Pseudomonas sp., Pseudomonas sp. DJ-12]
Chae 2000, Names used: FcbB [Pseudomonas sp.]